CBSS-393130.3.peg.794

Functional roles, each with the reactions it catalyses.

Cysteine desulfurase (EC 2.8.1.7)
  rxn09310: ATP + L-Tyrosine + L-Cysteine + 1-deoxy-D-xylulose5-phosphate => H2O + CO2 + PPi + AMP + L-Alanine + H+ + 4-Methyl-5--2-phosphoethyl-thiazole + 4-Hydroxy-benzylalcohol
Thiamine biosynthesis protein thiI
  rxn09310: ATP + L-Tyrosine + L-Cysteine + 1-deoxy-D-xylulose5-phosphate => H2O + CO2 + PPi + AMP + L-Alanine + H+ + 4-Methyl-5--2-phosphoethyl-thiazole + 4-Hydroxy-benzylalcohol
SSU ribosomal protein S4p (S9e)
  rxn13782: (nothing) <=> Protein biosynthesis

Class: Clustering-based subsystems > Cell Division